Pathway: farnesyl diphosphate biosynthesis
Organism: Mus musculus (Mouse)

Class: Isoprenoid biosynthesis

Sub-pathway: farnesyl diphosphate from geranyl diphosphate and isopentenyl diphosphate
Step 1 of 1: Farnesyl pyrophosphate synthase, gene Fdps, UniProt Q920E5, EC 2.5.1.10, 2.5.1.1
  isopentenyl diphosphate + dimethylallyl diphosphate = (2E)-geranyl diphosphate + diphosphate [RHEA:22408]
  isopentenyl diphosphate + (2E)-geranyl diphosphate = (2E,6E)-farnesyl diphosphate + diphosphate [RHEA:19361]
  Cofactors: Mg(2+)
  Regulation: Inactivated by interferon-induced RSAD2. This inactivation may result of disruption of lipid rafts at the plasma membrane, and thus have an antiviral effect since many enveloped viruses need lipid rafts to bud efficiently out of the cell (By similarity).
  Location: Cytoplasm
Step 1 of 1: Geranylgeranyl pyrophosphate synthase, gene Ggps1, UniProt Q9WTN0, EC 2.5.1.-, 2.5.1.1, 2.5.1.29, 2.5.1.10
  isopentenyl diphosphate + dimethylallyl diphosphate = (2E)-geranyl diphosphate + diphosphate [RHEA:22408]
  isopentenyl diphosphate + (2E)-geranyl diphosphate = (2E,6E)-farnesyl diphosphate + diphosphate [RHEA:19361]
  isopentenyl diphosphate + (2E,6E)-farnesyl diphosphate => (2E,6E,10E)-geranylgeranyl diphosphate + diphosphate [RHEA:17653] PMID:10101267
  Cofactors: Mg(2+)
  Location: Cytoplasm. Cytoplasm, perinuclear region. Cytoplasm, myofibril, sarcomere, Z line
